ZNF83 (Homo sapiens): relations recorded in Comparative Toxicogenomics Database
Gene-to-gene relations here were derived automatically, often by joining two papers through a shared chemical. They need not mean that one gene acts on the other.

ZNF83 has its expression controlled by NOG [PMID 27188386].
ZNF83 is affected by 17beta-estradiol [PMID 21185374]; 2,3,7,8-tetrachlorodibenzodioxine [PMID 29704546]; Arsenic [PMID 32525701]; CGP 52608 [PMID 28238834]; CH-223191 [PMID 29704546]; Copper [PMID 20971185]; Resveratrol [PMID 23557933]; acrolein [PMID 32699268]; aflatoxin B1 [PMID 27153756, 30157460]; alpha-pinene [PMID 32699268]; benzo[a]pyrene [PMID 27901495]; benzo[a]pyrene diol epoxide I [PMID 20018196]; benzo[e]pyrene [PMID 30157460]; cadmium sulfate [PMID 18654764]; cyclosporin A [PMID 20106945, 25562108]; dorsomorphin [PMID 27188386]; formaldehyde [PMID 27664576]; gallic acid [PMID 34408198]; hydroquinone [PMID 31256213]; ivermectin [PMID 32959892]; methapyrilene [PMID 30157460]; ozone [PMID 32699268]; paracetamol [PMID 22230336]; perfluorooctane-1-sulfonic acid [PMID 27153767]; phenylmercury acetate [PMID 27188386].
ZNF83 is affected by potassium chromate [PMID 22714537]; sodium arsenite [PMID 22714537, 34032870]; sunitinib [PMID 31533062]; temozolomide [PMID 31758290]; trichostatin A [PMID 24935251]; valproic acid [PMID 23179753, 24383497, 24935251, 25979313, 26272509, 27188386 and 1 more]; volatile organic compound [PMID 32699268].
ZNF83 is in a complex with RORA.